sucrose:2,1-beta-D-fructan 1-beta-D-fructosyltransferase
KEGG reaction R06059

[Equation]
G10497(n) + Sucrose <=> G10497(n+1) + D-Glucose

[Compounds]
* D-Glucose (C00031, C6H12O6)

[Enzymes]
* inulosucrase (EC 2.4.1.9)

[Comment]
* Same as: R04194
